# DYNC2LI1
Organism: Homo sapiens

Complexes listed under this subunit:
1. axonemal dynein complex: DNALI1, DNAL4, DYNC2LI1, DNAH3, DNAH5, DNAH7, DNAH11, DNAH8, DNAI2, DNAH9, DNAH2, DNAH1, DNAH17 [Compleat; PMID 12802074, 11153919, 9373155, 9256245, 9284741]